One subsystem of iNF517, a genome-scale metabolic model of Lactococcus lactis subsp. cremoris MG1363: 8 reactions and 8 genes.

- Dimethylallyl diphosphate + Isopentenyl diphosphate → Geranyl diphosphate + Diphosphate in the cytosol. Dimethylallyltranstransferase (EC 2.5.1.1), encoded by LLMG_RS08500.
- Geranyl diphosphate + Isopentenyl diphosphate → Farnesyl diphosphate + Diphosphate in the cytosol. Geranyltranstransferase (EC 2.5.1.10), encoded by LLMG_RS08500.
- Oxidized glutathione + H+ + Nicotinamide adenine dinucleotide phosphate - reduced → 2 Reduced glutathione + Nicotinamide adenine dinucleotide phosphate in the cytosol. Glutathione oxidoreductase (EC 1.8.1.7), encoded by LLMG_RS08560. Closed in the default model.
- 4-Methyl-5-(2-hydroxyethyl)-thiazole + ATP → 4-Methyl-5-(2-phosphoethyl)-thiazole + ADP + H+ in the cytosol. Hydroxyethylthiazole kinase (EC 2.7.1.50), encoded by LLMG_RS06145.
- 4-Amino-5-hydroxymethyl-2-methylpyrimidine + ATP → 4-Amino-2-methyl-5-phosphomethylpyrimidine + ADP + H+ in the cytosol. Hydroxymethylpyrimidine kinase (ATP) (EC 2.7.1.49), encoded by LLMG_RS02355 or LLMG_RS06150.
- ATP + Deamino-NAD+ + Ammonium → AMP + H+ + Nicotinamide adenine dinucleotide + Diphosphate in the cytosol. NAD synthase (nh3) (EC 6.3.5.1, 6.3.1.5), encoded by LLMG_RS07415.
- ATP + (R)-Pantothenate → D-4'-Phosphopantothenate + ADP + H+ in the cytosol. Pantothenate kinase (EC 2.7.1.33), encoded by LLMG_RS05370.
- ATP + Thiamin → AMP + H+ + Thiamine diphosphate in the cytosol. Thiamine diphosphokinase (EC 2.7.6.2), encoded by LLMG_RS10075.

Subsystem: Cofactor and Prosthetic Group Biosynthesis